MNXR123239: reaction in the MetaNetX namespace

Reaction: trimethylamine (MNXM1094294) [side 1] + H2O (WATER) [side 1] = trimethylamine N-oxide (MNXM736072) [side 1] + 2 e(-) (MNXM861) [side 2]
Not balanced or not checked. Transport between compartments.
Compounds:
- trimethylamine (MNXM1094294; chebi:58389), C3H10N, charge 1, SMILES C[NH+](C)C
- H2O (WATER; mnx:WATER), H2O, charge 0, SMILES [H]O[H]
- trimethylamine N-oxide (MNXM736072; chebi:15724), C3H9NO, charge 0, SMILES C[N+](C)(C)[O-]
- e(-) (MNXM861; chebi:10545)

The same reaction in each source database:
- MetaCyc RXN0-5263: trimethylamine N-oxide [outside] + 3 H+ [outside] + 2 E- [inside] => trimethylamine [outside] + H2O [outside]
